Reaction: UDPgalactose + Galactosylceramide <-> UDP + Digalactosylceramide (SABIO-RK)
Pathways: Sphingolipid metabolism
KEGG Reaction: R04016